Relations of Homo sapiens UAP1L1 in Comparative Toxicogenomics Database, through Pathway Commons
This database curates links between chemicals and genes. Its gene-to-gene pairs are inferred by rule, often only because both genes are linked to the same chemical, so the cited papers may not show a direct effect.

UAP1L1 has its expression controlled by PIK3CA [PMID 20453058].
UAP1L1 is affected by 2,2',4,4'-Tetrabromodiphenyl ether [PMID 19095052]; BKM120 [PMID 36139627]; N(alpha)-methyl-L-tryptophan [PMID 31054353]; N-methyl-4-phenylpyridinium [PMID 24810058, 28801915]; aflatoxin B1 [PMID 30157460]; all-trans-retinoic acid [PMID 23830798]; aristolochic acid A [PMID 33212167]; benzo[a]pyrene [PMID 27901495]; bisphenol A [PMID 25181051, 27685785, 29275510, 35479511]; cisplatin [PMID 27392435]; clozapine [PMID 34122009]; crocidolite asbestos [PMID 18687144]; cyclosporin A [PMID 25562108, 27989131]; dicrotophos [PMID 28302478]; entinostat [PMID 27188386]; ethyl methanesulfonate [PMID 23649840]; ethylparaben [PMID 37690743]; fluoxetine [PMID 37386098]; formaldehyde [PMID 23649840]; hydrogen peroxide [PMID 20044591]; ivermectin [PMID 32959892]; methyl methanesulfonate [PMID 23649840]; ozone [PMID 35430440]; paracetamol [PMID 26690555]; poly(ethylene glycol) [PMID 24888373].
UAP1L1 is affected by quercetin [PMID 21632981]; rotenone [PMID 28374803, 29955902]; silicon dioxide [PMID 25351596, 25895662]; sotorasib [PMID 36139627]; sunitinib [PMID 31533062]; temozolomide [PMID 31758290]; trametinib [PMID 36139627]; urethane [PMID 28818685]; valproic acid [PMID 23179753, 25979313, 28001369, 29154799].